1-Methyl-3-isobutylxanthine (part 29 of 34)
Homo sapiens, Comparative Toxicogenomics Database, MeSH D015056

- [INS protein co-treated with Dexamethasone co-treated with 1-Methyl-3-isobutylxanthine co-treated with Indomethacin co-treated with bisphenol S] results in decreased expression of SYNJ2 mRNA (PMID 28628672)
- [INS protein co-treated with Dexamethasone co-treated with 1-Methyl-3-isobutylxanthine co-treated with Indomethacin co-treated with bisphenol S] results in decreased expression of TAOK1 mRNA (PMID 28628672)
- [INS protein co-treated with Dexamethasone co-treated with 1-Methyl-3-isobutylxanthine co-treated with Indomethacin co-treated with bisphenol S] results in decreased expression of TARBP2 mRNA (PMID 28628672)
- [INS protein co-treated with Dexamethasone co-treated with 1-Methyl-3-isobutylxanthine co-treated with Indomethacin co-treated with bisphenol S] results in decreased expression of TBC1D9B mRNA (PMID 28628672)
- [INS protein co-treated with Dexamethasone co-treated with 1-Methyl-3-isobutylxanthine co-treated with Indomethacin co-treated with bisphenol S] results in decreased expression of TBX3 mRNA (PMID 28628672)
- [INS protein co-treated with Dexamethasone co-treated with 1-Methyl-3-isobutylxanthine co-treated with Indomethacin co-treated with bisphenol S] results in decreased expression of TCF25 mRNA (PMID 28628672)
- [INS protein co-treated with Dexamethasone co-treated with 1-Methyl-3-isobutylxanthine co-treated with Indomethacin co-treated with bisphenol S] results in decreased expression of TCF7L1 mRNA (PMID 28628672)
- [INS protein co-treated with Dexamethasone co-treated with 1-Methyl-3-isobutylxanthine co-treated with Indomethacin co-treated with bisphenol S] results in decreased expression of TEAD1 mRNA (PMID 28628672)
- [INS protein co-treated with Dexamethasone co-treated with 1-Methyl-3-isobutylxanthine co-treated with Indomethacin co-treated with bisphenol S] results in decreased expression of TESK1 mRNA (PMID 28628672)
- [INS protein co-treated with Dexamethasone co-treated with 1-Methyl-3-isobutylxanthine co-treated with Indomethacin co-treated with bisphenol S] results in decreased expression of TFPI2 mRNA (PMID 28628672)
- [INS protein co-treated with Dexamethasone co-treated with 1-Methyl-3-isobutylxanthine co-treated with Indomethacin co-treated with bisphenol S] results in decreased expression of TIA1 mRNA (PMID 28628672)
- [INS protein co-treated with Dexamethasone co-treated with 1-Methyl-3-isobutylxanthine co-treated with Indomethacin co-treated with bisphenol S] results in decreased expression of TLE1 mRNA (PMID 28628672)
- [INS protein co-treated with Dexamethasone co-treated with 1-Methyl-3-isobutylxanthine co-treated with Indomethacin co-treated with bisphenol S] results in decreased expression of TMEM198B mRNA (PMID 28628672)
- [INS protein co-treated with Dexamethasone co-treated with 1-Methyl-3-isobutylxanthine co-treated with Indomethacin co-treated with bisphenol S] results in decreased expression of TMEM63A mRNA (PMID 28628672)
- [INS protein co-treated with Dexamethasone co-treated with 1-Methyl-3-isobutylxanthine co-treated with Indomethacin co-treated with bisphenol S] results in decreased expression of TNIP2 mRNA (PMID 28628672)
- [INS protein co-treated with Dexamethasone co-treated with 1-Methyl-3-isobutylxanthine co-treated with Indomethacin co-treated with bisphenol S] results in decreased expression of TNKS mRNA (PMID 28628672)
- [INS protein co-treated with Dexamethasone co-treated with 1-Methyl-3-isobutylxanthine co-treated with Indomethacin co-treated with bisphenol S] results in decreased expression of TNXB mRNA (PMID 28628672)
- [INS protein co-treated with Dexamethasone co-treated with 1-Methyl-3-isobutylxanthine co-treated with Indomethacin co-treated with bisphenol S] results in decreased expression of TOP3A mRNA (PMID 28628672)
- [INS protein co-treated with Dexamethasone co-treated with 1-Methyl-3-isobutylxanthine co-treated with Indomethacin co-treated with bisphenol S] results in decreased expression of TPCN1 mRNA (PMID 28628672)
- [INS protein co-treated with Dexamethasone co-treated with 1-Methyl-3-isobutylxanthine co-treated with Indomethacin co-treated with bisphenol S] results in decreased expression of TPM4 mRNA (PMID 28628672)
- [INS protein co-treated with Dexamethasone co-treated with 1-Methyl-3-isobutylxanthine co-treated with Indomethacin co-treated with bisphenol S] results in decreased expression of TPR mRNA (PMID 28628672)
- [INS protein co-treated with Dexamethasone co-treated with 1-Methyl-3-isobutylxanthine co-treated with Indomethacin co-treated with bisphenol S] results in decreased expression of TRAP1 mRNA (PMID 28628672)
- [INS protein co-treated with Dexamethasone co-treated with 1-Methyl-3-isobutylxanthine co-treated with Indomethacin co-treated with bisphenol S] results in decreased expression of TRIM34 mRNA (PMID 28628672)
- [INS protein co-treated with Dexamethasone co-treated with 1-Methyl-3-isobutylxanthine co-treated with Indomethacin co-treated with bisphenol S] results in decreased expression of TRIM38 mRNA (PMID 28628672)
- [INS protein co-treated with Dexamethasone co-treated with 1-Methyl-3-isobutylxanthine co-treated with Indomethacin co-treated with bisphenol S] results in decreased expression of TRIM66 mRNA (PMID 28628672)
- [INS protein co-treated with Dexamethasone co-treated with 1-Methyl-3-isobutylxanthine co-treated with Indomethacin co-treated with bisphenol S] results in decreased expression of TRPM7 mRNA (PMID 28628672)
- [INS protein co-treated with Dexamethasone co-treated with 1-Methyl-3-isobutylxanthine co-treated with Indomethacin co-treated with bisphenol S] results in decreased expression of TRPV1 mRNA (PMID 28628672)
- [INS protein co-treated with Dexamethasone co-treated with 1-Methyl-3-isobutylxanthine co-treated with Indomethacin co-treated with bisphenol S] results in decreased expression of TSPEAR-AS2 mRNA (PMID 28628672)
- [INS protein co-treated with Dexamethasone co-treated with 1-Methyl-3-isobutylxanthine co-treated with Indomethacin co-treated with bisphenol S] results in decreased expression of TST mRNA (PMID 28628672)
- [INS protein co-treated with Dexamethasone co-treated with 1-Methyl-3-isobutylxanthine co-treated with Indomethacin co-treated with bisphenol S] results in decreased expression of TTC17 mRNA (PMID 28628672)
- [INS protein co-treated with Dexamethasone co-treated with 1-Methyl-3-isobutylxanthine co-treated with Indomethacin co-treated with bisphenol S] results in decreased expression of TTC21A mRNA (PMID 28628672)
- [INS protein co-treated with Dexamethasone co-treated with 1-Methyl-3-isobutylxanthine co-treated with Indomethacin co-treated with bisphenol S] results in decreased expression of TTLL3 mRNA (PMID 28628672)
- [INS protein co-treated with Dexamethasone co-treated with 1-Methyl-3-isobutylxanthine co-treated with Indomethacin co-treated with bisphenol S] results in decreased expression of TTPAL mRNA (PMID 28628672)
- [INS protein co-treated with Dexamethasone co-treated with 1-Methyl-3-isobutylxanthine co-treated with Indomethacin co-treated with bisphenol S] results in decreased expression of TUBB3 mRNA (PMID 28628672)
- [INS protein co-treated with Dexamethasone co-treated with 1-Methyl-3-isobutylxanthine co-treated with Indomethacin co-treated with bisphenol S] results in decreased expression of TUBGCP6 mRNA (PMID 28628672)
- [INS protein co-treated with Dexamethasone co-treated with 1-Methyl-3-isobutylxanthine co-treated with Indomethacin co-treated with bisphenol S] results in decreased expression of TUG1 mRNA (PMID 28628672)
- [INS protein co-treated with Dexamethasone co-treated with 1-Methyl-3-isobutylxanthine co-treated with Indomethacin co-treated with bisphenol S] results in decreased expression of TYW5 mRNA (PMID 28628672)
- [INS protein co-treated with Dexamethasone co-treated with 1-Methyl-3-isobutylxanthine co-treated with Indomethacin co-treated with bisphenol S] results in decreased expression of UBAP1L mRNA (PMID 28628672)
- [INS protein co-treated with Dexamethasone co-treated with 1-Methyl-3-isobutylxanthine co-treated with Indomethacin co-treated with bisphenol S] results in decreased expression of UBE2O mRNA (PMID 28628672)
- [INS protein co-treated with Dexamethasone co-treated with 1-Methyl-3-isobutylxanthine co-treated with Indomethacin co-treated with bisphenol S] results in decreased expression of UBE2Q2P1 mRNA (PMID 28628672)
- [INS protein co-treated with Dexamethasone co-treated with 1-Methyl-3-isobutylxanthine co-treated with Indomethacin co-treated with bisphenol S] results in decreased expression of UBXN6 mRNA (PMID 28628672)
- [INS protein co-treated with Dexamethasone co-treated with 1-Methyl-3-isobutylxanthine co-treated with Indomethacin co-treated with bisphenol S] results in decreased expression of UPF3A mRNA (PMID 28628672)
- [INS protein co-treated with Dexamethasone co-treated with 1-Methyl-3-isobutylxanthine co-treated with Indomethacin co-treated with bisphenol S] results in decreased expression of URB1 mRNA (PMID 28628672)
- [INS protein co-treated with Dexamethasone co-treated with 1-Methyl-3-isobutylxanthine co-treated with Indomethacin co-treated with bisphenol S] results in decreased expression of USP10 mRNA (PMID 28628672)
- [INS protein co-treated with Dexamethasone co-treated with 1-Methyl-3-isobutylxanthine co-treated with Indomethacin co-treated with bisphenol S] results in decreased expression of USP41P mRNA (PMID 28628672)
- [INS protein co-treated with Dexamethasone co-treated with 1-Methyl-3-isobutylxanthine co-treated with Indomethacin co-treated with bisphenol S] results in decreased expression of USP42 mRNA (PMID 28628672)
- [INS protein co-treated with Dexamethasone co-treated with 1-Methyl-3-isobutylxanthine co-treated with Indomethacin co-treated with bisphenol S] results in decreased expression of USP6 mRNA (PMID 28628672)
- [INS protein co-treated with Dexamethasone co-treated with 1-Methyl-3-isobutylxanthine co-treated with Indomethacin co-treated with bisphenol S] results in decreased expression of UTP20 mRNA (PMID 28628672)
- [INS protein co-treated with Dexamethasone co-treated with 1-Methyl-3-isobutylxanthine co-treated with Indomethacin co-treated with bisphenol S] results in decreased expression of VASP mRNA (PMID 28628672)
- [INS protein co-treated with Dexamethasone co-treated with 1-Methyl-3-isobutylxanthine co-treated with Indomethacin co-treated with bisphenol S] results in decreased expression of VGLL3 mRNA (PMID 28628672)
- [INS protein co-treated with Dexamethasone co-treated with 1-Methyl-3-isobutylxanthine co-treated with Indomethacin co-treated with bisphenol S] results in decreased expression of VIM mRNA (PMID 28628672)
- [INS protein co-treated with Dexamethasone co-treated with 1-Methyl-3-isobutylxanthine co-treated with Indomethacin co-treated with bisphenol S] results in decreased expression of VOPP1 mRNA (PMID 28628672)
- [INS protein co-treated with Dexamethasone co-treated with 1-Methyl-3-isobutylxanthine co-treated with Indomethacin co-treated with bisphenol S] results in decreased expression of VPS13A mRNA (PMID 28628672)
- [INS protein co-treated with Dexamethasone co-treated with 1-Methyl-3-isobutylxanthine co-treated with Indomethacin co-treated with bisphenol S] results in decreased expression of VPS13B mRNA (PMID 28628672)
- [INS protein co-treated with Dexamethasone co-treated with 1-Methyl-3-isobutylxanthine co-treated with Indomethacin co-treated with bisphenol S] results in decreased expression of VPS39 mRNA (PMID 28628672)
- [INS protein co-treated with Dexamethasone co-treated with 1-Methyl-3-isobutylxanthine co-treated with Indomethacin co-treated with bisphenol S] results in decreased expression of WASH5P mRNA (PMID 28628672)
- [INS protein co-treated with Dexamethasone co-treated with 1-Methyl-3-isobutylxanthine co-treated with Indomethacin co-treated with bisphenol S] results in decreased expression of WDFY3 mRNA (PMID 28628672)
- [INS protein co-treated with Dexamethasone co-treated with 1-Methyl-3-isobutylxanthine co-treated with Indomethacin co-treated with bisphenol S] results in decreased expression of WDR59 mRNA (PMID 28628672)
- [INS protein co-treated with Dexamethasone co-treated with 1-Methyl-3-isobutylxanthine co-treated with Indomethacin co-treated with bisphenol S] results in decreased expression of WDR74 mRNA (PMID 28628672)
- [INS protein co-treated with Dexamethasone co-treated with 1-Methyl-3-isobutylxanthine co-treated with Indomethacin co-treated with bisphenol S] results in decreased expression of WFDC21P mRNA (PMID 28628672)
- [INS protein co-treated with Dexamethasone co-treated with 1-Methyl-3-isobutylxanthine co-treated with Indomethacin co-treated with bisphenol S] results in decreased expression of XPO6 mRNA (PMID 28628672)
- [INS protein co-treated with Dexamethasone co-treated with 1-Methyl-3-isobutylxanthine co-treated with Indomethacin co-treated with bisphenol S] results in decreased expression of YBX1 mRNA (PMID 28628672)
- [INS protein co-treated with Dexamethasone co-treated with 1-Methyl-3-isobutylxanthine co-treated with Indomethacin co-treated with bisphenol S] results in decreased expression of YBX3 mRNA (PMID 28628672)
- [INS protein co-treated with Dexamethasone co-treated with 1-Methyl-3-isobutylxanthine co-treated with Indomethacin co-treated with bisphenol S] results in decreased expression of ZBTB16 mRNA (PMID 28628672)
- [INS protein co-treated with Dexamethasone co-treated with 1-Methyl-3-isobutylxanthine co-treated with Indomethacin co-treated with bisphenol S] results in decreased expression of ZBTB1 mRNA (PMID 28628672)
- [INS protein co-treated with Dexamethasone co-treated with 1-Methyl-3-isobutylxanthine co-treated with Indomethacin co-treated with bisphenol S] results in decreased expression of ZBTB20 mRNA (PMID 28628672)
- [INS protein co-treated with Dexamethasone co-treated with 1-Methyl-3-isobutylxanthine co-treated with Indomethacin co-treated with bisphenol S] results in decreased expression of ZC3H11A mRNA (PMID 28628672)
- [INS protein co-treated with Dexamethasone co-treated with 1-Methyl-3-isobutylxanthine co-treated with Indomethacin co-treated with bisphenol S] results in decreased expression of ZCCHC17 mRNA (PMID 28628672)
- [INS protein co-treated with Dexamethasone co-treated with 1-Methyl-3-isobutylxanthine co-treated with Indomethacin co-treated with bisphenol S] results in decreased expression of ZDHHC21 mRNA (PMID 28628672)
- [INS protein co-treated with Dexamethasone co-treated with 1-Methyl-3-isobutylxanthine co-treated with Indomethacin co-treated with bisphenol S] results in decreased expression of ZFC3H1 mRNA (PMID 28628672)
- [INS protein co-treated with Dexamethasone co-treated with 1-Methyl-3-isobutylxanthine co-treated with Indomethacin co-treated with bisphenol S] results in decreased expression of ZFHX4 mRNA (PMID 28628672)
- [INS protein co-treated with Dexamethasone co-treated with 1-Methyl-3-isobutylxanthine co-treated with Indomethacin co-treated with bisphenol S] results in decreased expression of ZFYVE19 mRNA (PMID 28628672)
- [INS protein co-treated with Dexamethasone co-treated with 1-Methyl-3-isobutylxanthine co-treated with Indomethacin co-treated with bisphenol S] results in decreased expression of ZGPAT mRNA (PMID 28628672)
- [INS protein co-treated with Dexamethasone co-treated with 1-Methyl-3-isobutylxanthine co-treated with Indomethacin co-treated with bisphenol S] results in decreased expression of ZMIZ1 mRNA (PMID 28628672)
- [INS protein co-treated with Dexamethasone co-treated with 1-Methyl-3-isobutylxanthine co-treated with Indomethacin co-treated with bisphenol S] results in decreased expression of ZMYM2 mRNA (PMID 28628672)
- [INS protein co-treated with Dexamethasone co-treated with 1-Methyl-3-isobutylxanthine co-treated with Indomethacin co-treated with bisphenol S] results in decreased expression of ZMYND8 mRNA (PMID 28628672)
- [INS protein co-treated with Dexamethasone co-treated with 1-Methyl-3-isobutylxanthine co-treated with Indomethacin co-treated with bisphenol S] results in decreased expression of ZNF148 mRNA (PMID 28628672)
- [INS protein co-treated with Dexamethasone co-treated with 1-Methyl-3-isobutylxanthine co-treated with Indomethacin co-treated with bisphenol S] results in decreased expression of ZNF195 mRNA (PMID 28628672)
- [INS protein co-treated with Dexamethasone co-treated with 1-Methyl-3-isobutylxanthine co-treated with Indomethacin co-treated with bisphenol S] results in decreased expression of ZNF587 mRNA (PMID 28628672)
- [INS protein co-treated with Dexamethasone co-treated with 1-Methyl-3-isobutylxanthine co-treated with Indomethacin co-treated with bisphenol S] results in decreased expression of ZNF589 mRNA (PMID 28628672)
- [INS protein co-treated with Dexamethasone co-treated with 1-Methyl-3-isobutylxanthine co-treated with Indomethacin co-treated with bisphenol S] results in decreased expression of ZNF638 mRNA (PMID 28628672)
- [INS protein co-treated with Dexamethasone co-treated with 1-Methyl-3-isobutylxanthine co-treated with Indomethacin co-treated with bisphenol S] results in decreased expression of ZNF644 mRNA (PMID 28628672)
- [INS protein co-treated with Dexamethasone co-treated with 1-Methyl-3-isobutylxanthine co-treated with Indomethacin co-treated with bisphenol S] results in decreased expression of ZNF652 mRNA (PMID 28628672)
- [INS protein co-treated with Dexamethasone co-treated with 1-Methyl-3-isobutylxanthine co-treated with Indomethacin co-treated with bisphenol S] results in decreased expression of ZNF660 mRNA (PMID 28628672)
- [INS protein co-treated with Dexamethasone co-treated with 1-Methyl-3-isobutylxanthine co-treated with Indomethacin co-treated with bisphenol S] results in decreased expression of ZNF692 mRNA (PMID 28628672)
- [INS protein co-treated with Dexamethasone co-treated with 1-Methyl-3-isobutylxanthine co-treated with Indomethacin co-treated with bisphenol S] results in decreased expression of ZNF85 mRNA (PMID 28628672)
- [INS protein co-treated with Dexamethasone co-treated with 1-Methyl-3-isobutylxanthine co-treated with Indomethacin co-treated with bisphenol S] results in decreased expression of ZNRF1 mRNA (PMID 28628672)
- [INS protein co-treated with Dexamethasone co-treated with 1-Methyl-3-isobutylxanthine co-treated with Indomethacin co-treated with bisphenol S] results in decreased expression of ZSWIM9 mRNA (PMID 28628672)
- [INS protein co-treated with Dexamethasone co-treated with 1-Methyl-3-isobutylxanthine co-treated with Indomethacin co-treated with bisphenol S] results in decreased expression of ZXDC mRNA (PMID 28628672)
- [INS protein co-treated with Dexamethasone co-treated with 1-Methyl-3-isobutylxanthine co-treated with Indomethacin co-treated with bisphenol S] results in decreased expression of ZYG11B mRNA (PMID 28628672)
- [INS protein co-treated with Dexamethasone co-treated with 1-Methyl-3-isobutylxanthine co-treated with Indomethacin co-treated with bisphenol S] results in decreased expression of ZZEF1 mRNA (PMID 28628672)
- [INS protein co-treated with Dexamethasone co-treated with 1-Methyl-3-isobutylxanthine co-treated with Indomethacin co-treated with bisphenol S] results in increased expression of IRF4 mRNA (PMID 28628672)
- [INS protein co-treated with Dexamethasone co-treated with 1-Methyl-3-isobutylxanthine co-treated with Indomethacin co-treated with bisphenol S] results in increased expression of ISCA1 mRNA (PMID 28628672)
- [INS protein co-treated with Dexamethasone co-treated with 1-Methyl-3-isobutylxanthine co-treated with Indomethacin co-treated with bisphenol S] results in increased expression of ITPK1 mRNA (PMID 28628672)
- [INS protein co-treated with Dexamethasone co-treated with 1-Methyl-3-isobutylxanthine co-treated with Indomethacin co-treated with bisphenol S] results in increased expression of JAZF1 mRNA (PMID 28628672)
- [INS protein co-treated with Dexamethasone co-treated with 1-Methyl-3-isobutylxanthine co-treated with Indomethacin co-treated with bisphenol S] results in increased expression of JDP2 mRNA (PMID 28628672)
- [INS protein co-treated with Dexamethasone co-treated with 1-Methyl-3-isobutylxanthine co-treated with Indomethacin co-treated with bisphenol S] results in increased expression of KCNJ12 mRNA (PMID 28628672)
- [INS protein co-treated with Dexamethasone co-treated with 1-Methyl-3-isobutylxanthine co-treated with Indomethacin co-treated with bisphenol S] results in increased expression of KCTD10 mRNA (PMID 28628672)
- [INS protein co-treated with Dexamethasone co-treated with 1-Methyl-3-isobutylxanthine co-treated with Indomethacin co-treated with bisphenol S] results in increased expression of KIAA1143 mRNA (PMID 28628672)
- [INS protein co-treated with Dexamethasone co-treated with 1-Methyl-3-isobutylxanthine co-treated with Indomethacin co-treated with bisphenol S] results in increased expression of KLF11 mRNA (PMID 28628672)
- [INS protein co-treated with Dexamethasone co-treated with 1-Methyl-3-isobutylxanthine co-treated with Indomethacin co-treated with bisphenol S] results in increased expression of KLHL10 mRNA (PMID 28628672)
- [INS protein co-treated with Dexamethasone co-treated with 1-Methyl-3-isobutylxanthine co-treated with Indomethacin co-treated with bisphenol S] results in increased expression of KPNA6 mRNA (PMID 28628672)
- [INS protein co-treated with Dexamethasone co-treated with 1-Methyl-3-isobutylxanthine co-treated with Indomethacin co-treated with bisphenol S] results in increased expression of KRTCAP2 mRNA (PMID 28628672)
- [INS protein co-treated with Dexamethasone co-treated with 1-Methyl-3-isobutylxanthine co-treated with Indomethacin co-treated with bisphenol S] results in increased expression of LAMTOR5 mRNA (PMID 28628672)
- [INS protein co-treated with Dexamethasone co-treated with 1-Methyl-3-isobutylxanthine co-treated with Indomethacin co-treated with bisphenol S] results in increased expression of LBP mRNA (PMID 28628672)
- [INS protein co-treated with Dexamethasone co-treated with 1-Methyl-3-isobutylxanthine co-treated with Indomethacin co-treated with bisphenol S] results in increased expression of LHFPL2 mRNA (PMID 28628672)
- [INS protein co-treated with Dexamethasone co-treated with 1-Methyl-3-isobutylxanthine co-treated with Indomethacin co-treated with bisphenol S] results in increased expression of LITAF mRNA (PMID 28628672)
- [INS protein co-treated with Dexamethasone co-treated with 1-Methyl-3-isobutylxanthine co-treated with Indomethacin co-treated with bisphenol S] results in increased expression of LNPK mRNA (PMID 28628672)
- [INS protein co-treated with Dexamethasone co-treated with 1-Methyl-3-isobutylxanthine co-treated with Indomethacin co-treated with bisphenol S] results in increased expression of LRRC1 mRNA (PMID 28628672)
- [INS protein co-treated with Dexamethasone co-treated with 1-Methyl-3-isobutylxanthine co-treated with Indomethacin co-treated with bisphenol S] results in increased expression of LRTOMT mRNA (PMID 28628672)
- [INS protein co-treated with Dexamethasone co-treated with 1-Methyl-3-isobutylxanthine co-treated with Indomethacin co-treated with bisphenol S] results in increased expression of LSM14A mRNA (PMID 28628672)
- [INS protein co-treated with Dexamethasone co-treated with 1-Methyl-3-isobutylxanthine co-treated with Indomethacin co-treated with bisphenol S] results in increased expression of LSM5 mRNA (PMID 28628672)
- [INS protein co-treated with Dexamethasone co-treated with 1-Methyl-3-isobutylxanthine co-treated with Indomethacin co-treated with bisphenol S] results in increased expression of LUM mRNA (PMID 28628672)
- [INS protein co-treated with Dexamethasone co-treated with 1-Methyl-3-isobutylxanthine co-treated with Indomethacin co-treated with bisphenol S] results in increased expression of LY96 mRNA (PMID 28628672)
- [INS protein co-treated with Dexamethasone co-treated with 1-Methyl-3-isobutylxanthine co-treated with Indomethacin co-treated with bisphenol S] results in increased expression of LYRM7 mRNA (PMID 28628672)
- [INS protein co-treated with Dexamethasone co-treated with 1-Methyl-3-isobutylxanthine co-treated with Indomethacin co-treated with bisphenol S] results in increased expression of MAGT1 mRNA (PMID 28628672)
- [INS protein co-treated with Dexamethasone co-treated with 1-Methyl-3-isobutylxanthine co-treated with Indomethacin co-treated with bisphenol S] results in increased expression of MANBA mRNA (PMID 28628672)
- [INS protein co-treated with Dexamethasone co-treated with 1-Methyl-3-isobutylxanthine co-treated with Indomethacin co-treated with bisphenol S] results in increased expression of MAOB mRNA (PMID 28628672)
- [INS protein co-treated with Dexamethasone co-treated with 1-Methyl-3-isobutylxanthine co-treated with Indomethacin co-treated with bisphenol S] results in increased expression of MAP2K5 mRNA (PMID 28628672)
- [INS protein co-treated with Dexamethasone co-treated with 1-Methyl-3-isobutylxanthine co-treated with Indomethacin co-treated with bisphenol S] results in increased expression of MCMBP mRNA (PMID 28628672)
- [INS protein co-treated with Dexamethasone co-treated with 1-Methyl-3-isobutylxanthine co-treated with Indomethacin co-treated with bisphenol S] results in increased expression of MDP1 mRNA (PMID 28628672)
- [INS protein co-treated with Dexamethasone co-treated with 1-Methyl-3-isobutylxanthine co-treated with Indomethacin co-treated with bisphenol S] results in increased expression of MEAF6 mRNA (PMID 28628672)
- [INS protein co-treated with Dexamethasone co-treated with 1-Methyl-3-isobutylxanthine co-treated with Indomethacin co-treated with bisphenol S] results in increased expression of MED18 mRNA (PMID 28628672)
- [INS protein co-treated with Dexamethasone co-treated with 1-Methyl-3-isobutylxanthine co-treated with Indomethacin co-treated with bisphenol S] results in increased expression of MED7 mRNA (PMID 28628672)
- [INS protein co-treated with Dexamethasone co-treated with 1-Methyl-3-isobutylxanthine co-treated with Indomethacin co-treated with bisphenol S] results in increased expression of MGST2 mRNA (PMID 28628672)
- [INS protein co-treated with Dexamethasone co-treated with 1-Methyl-3-isobutylxanthine co-treated with Indomethacin co-treated with bisphenol S] results in increased expression of MIF4GD mRNA (PMID 28628672)
- [INS protein co-treated with Dexamethasone co-treated with 1-Methyl-3-isobutylxanthine co-treated with Indomethacin co-treated with bisphenol S] results in increased expression of MINDY3 mRNA (PMID 28628672)
- [INS protein co-treated with Dexamethasone co-treated with 1-Methyl-3-isobutylxanthine co-treated with Indomethacin co-treated with bisphenol S] results in increased expression of MLF1 mRNA (PMID 28628672)
- [INS protein co-treated with Dexamethasone co-treated with 1-Methyl-3-isobutylxanthine co-treated with Indomethacin co-treated with bisphenol S] results in increased expression of MOSPD1 mRNA (PMID 28628672)
- [INS protein co-treated with Dexamethasone co-treated with 1-Methyl-3-isobutylxanthine co-treated with Indomethacin co-treated with bisphenol S] results in increased expression of MRPL33 mRNA (PMID 28628672)
- [INS protein co-treated with Dexamethasone co-treated with 1-Methyl-3-isobutylxanthine co-treated with Indomethacin co-treated with bisphenol S] results in increased expression of MRPS22 mRNA (PMID 28628672)
- [INS protein co-treated with Dexamethasone co-treated with 1-Methyl-3-isobutylxanthine co-treated with Indomethacin co-treated with bisphenol S] results in increased expression of MSRB2 mRNA (PMID 28628672)
- [INS protein co-treated with Dexamethasone co-treated with 1-Methyl-3-isobutylxanthine co-treated with Indomethacin co-treated with bisphenol S] results in increased expression of MTARC2 mRNA (PMID 28628672)
- [INS protein co-treated with Dexamethasone co-treated with 1-Methyl-3-isobutylxanthine co-treated with Indomethacin co-treated with bisphenol S] results in increased expression of MTSS2 mRNA (PMID 28628672)
- [INS protein co-treated with Dexamethasone co-treated with 1-Methyl-3-isobutylxanthine co-treated with Indomethacin co-treated with bisphenol S] results in increased expression of MTURN mRNA (PMID 28628672)
- [INS protein co-treated with Dexamethasone co-treated with 1-Methyl-3-isobutylxanthine co-treated with Indomethacin co-treated with bisphenol S] results in increased expression of MYBL1 mRNA (PMID 28628672)
- [INS protein co-treated with Dexamethasone co-treated with 1-Methyl-3-isobutylxanthine co-treated with Indomethacin co-treated with bisphenol S] results in increased expression of MYL5 mRNA (PMID 28628672)
- [INS protein co-treated with Dexamethasone co-treated with 1-Methyl-3-isobutylxanthine co-treated with Indomethacin co-treated with bisphenol S] results in increased expression of NAP1L3 mRNA (PMID 28628672)
- [INS protein co-treated with Dexamethasone co-treated with 1-Methyl-3-isobutylxanthine co-treated with Indomethacin co-treated with bisphenol S] results in increased expression of NAP1L4 mRNA (PMID 28628672)
- [INS protein co-treated with Dexamethasone co-treated with 1-Methyl-3-isobutylxanthine co-treated with Indomethacin co-treated with bisphenol S] results in increased expression of NAP1L5 mRNA (PMID 28628672)
- [INS protein co-treated with Dexamethasone co-treated with 1-Methyl-3-isobutylxanthine co-treated with Indomethacin co-treated with bisphenol S] results in increased expression of ND6 mRNA (PMID 28628672)
- [INS protein co-treated with Dexamethasone co-treated with 1-Methyl-3-isobutylxanthine co-treated with Indomethacin co-treated with bisphenol S] results in increased expression of NDFIP1 mRNA (PMID 28628672)
- [INS protein co-treated with Dexamethasone co-treated with 1-Methyl-3-isobutylxanthine co-treated with Indomethacin co-treated with bisphenol S] results in increased expression of NDRG1 mRNA (PMID 28628672)
